MCFD2
Organism: Homo sapiens

Complexes listed under this subunit:
- LMAN1-MCFD2 cargo receptor complex: LMAN1 x2, MCFD2 x2 [ComplexPortal, PDB, hu.MAP3; PMID 37334845, 32356523, 14755292, 24498414; PDB:3a4u, PDB:4ygb, PDB:8jp7, PDB:8jp5, PDB:8jp8, PDB:3LCP, PDB:3lcp, PDB:4yge]